Target: ACTC1
Organism: Homo sapiens
Identifier: P68032
Protein name: Actin, alpha cardiac muscle 1

Regulation collected from pathway and interaction resources:
- CFL1 (Cofilin-1) inhibits ACTC1 [HINT, HPRD, SPIKE; PMID 12207032, 33961781, 17196218, 16713569]
- CFL2 (Cofilin-2) activates (majority of sources) or inhibits ACTC1 [SPIKE; PMID 16530787, 18957424]
- MYLK (Myosin light chain kinase, smooth muscle) acts on ACTC1 [HPRD, PhosphoPoint; PMID 12110694]
- PRKCE (Protein kinase C epsilon type) acts on ACTC1 [HPRD, PhosphoPoint; PMID 11968018]
- TNNI3K (Serine/threonine-protein kinase TNNI3K) acts on ACTC1 [HPRD, PhosphoPoint, SPIKE; PMID 12721663]
- TWF1 (Twinfilin-1) acts on ACTC1 [HPRD, PhosphoPoint; PMID 12207032]
- SRF (Serum response factor) induces transcription of ACTC1 [ARACNe-GTEx, DoRothEA-A, GOA, HOCOMOCO, JASPAR, NTNU.Curated, ORegAnno, PAZAR, Pavlidis2021, DoRothEA confidence A; PMID 11969255, 15933209, 17468179, 8887666, 9571041]
- SP1 (Transcription factor Sp1) induces transcription of ACTC1 [DoRothEA-A, ORegAnno, PAZAR, DoRothEA confidence A; PMID 15933209, 2123467, 9571041]
- MYOD1 (Myoblast determination protein 1) induces transcription of ACTC1 [DoRothEA-A, ORegAnno, PAZAR, DoRothEA confidence A; PMID 2123467, 9571041]
- AR (Androgen receptor) regulates transcription of ACTC1 [HTRIdb; PMID 20610535]
- NKX2-5 (Homeobox protein Nkx-2.5) induces transcription of ACTC1 [GOA; PMID 8900537]
- YY1 (Transcriptional repressor protein YY1) represses transcription of ACTC1 [SIGNOR, TRRUST, DoRothEA confidence D; PMID 9171244]
- hsa-miR-139 targets the mRNA of ACTC1 [miRTarBase; PMID 27139165]
- Small molecules without a cited paper, each acts on ACTC1: 5743 [CancerDrugsDB]
- Binding partners, no direction known: ABRA [HINT, HPRD; PMID 11983702, 33961781]; ACTB [HINT, HPRD, SPIKE; PMID 33961781, 8913639, 16189514]; ACTN4 [HPRD, SPIKE; PMID 12042308, 16713569]; ACTR2 [HPRD, SPIKE; PMID 12019562, 16189514]; DMD [HPRD, SPIKE; PMID 11997265, 16189514]; EZR [HPRD, SPIKE; PMID 12271120, 16189514]; FSCN1 [HPRD, SPIKE; PMID 12139639, 16189514]; LASP1 [HPRD, SPIKE; PMID 9848085, 16189514]; MPC1 [HPRD, SPIKE; PMID 16169070]; WAS [HPRD, SPIKE; PMID 12029088, 16189514]; WIPF1 [HPRD, SPIKE; PMID 12029088, 16189514]

Intercellular roles and location: ecm, extracellular, intracellular